L-proline biosynthesis in Brucella abortus (strain 2308)

Class: Amino-acid biosynthesis

Sub-pathway: L-glutamate 5-semialdehyde from L-glutamate
Step 1 of 2: Glutamate 5-kinase, gene proB (BAB1_1852), UniProt Q2YLM3, EC 2.7.2.11
  L-glutamate + ATP = L-glutamyl 5-phosphate + ADP [RHEA:14877]
  Location: Cytoplasm
  Function: Catalyzes the transfer of a phosphate group to glutamate to form L-glutamate 5-phosphate.
  Evidence for the pathway: by sequence model
Step 2 of 2: Gamma-glutamyl phosphate reductase, gene proA (BAB1_1851), UniProt Q2YLI7, EC 1.2.1.41
  L-glutamate 5-semialdehyde + phosphate + NADP(+) = L-glutamyl 5-phosphate + NADPH + H(+) [RHEA:19541]
  Location: Cytoplasm
  Function: Catalyzes the NADPH-dependent reduction of L-glutamate 5-phosphate into L-glutamate 5-semialdehyde and phosphate. The product spontaneously undergoes cyclization to form 1-pyrroline-5-carboxylate.
  Evidence for the pathway: by sequence model
